Riboflavin biosynthesis in Paraburkholderia phymatum (strain DSM 17167 / CIP 108236 / LMG 21445 / STM815) (Burkholderia phymatum)

Class: Cofactor biosynthesis

Sub-pathway: riboflavin from 2-hydroxy-3-oxobutyl phosphate and 5-amino-6-(D-ribitylamino)uracil
Step 1 of 2: 6,7-dimethyl-8-ribityllumazine synthase, gene ribH (Bphy_0618), UniProt B2JED1, EC 2.5.1.78
  (2S)-2-hydroxy-3-oxobutyl phosphate + 5-amino-6-(D-ribitylamino)uracil = 6,7-dimethyl-8-(1-D-ribityl)lumazine + phosphate + 2 H2O + H(+) [RHEA:26152]
  Function: Catalyzes the formation of 6,7-dimethyl-8-ribityllumazine by condensation of 5-amino-6-(D-ribitylamino)uracil with 3,4-dihydroxy-2-butanone 4-phosphate. This is the penultimate step in the biosynthesis of riboflavin.
  Evidence for the pathway: by sequence model
